N(7)-methylguanine-tRNA biosynthesis in Streptococcus pneumoniae (strain ATCC BAA-255 / R6)

Class: tRNA modification

Member: tRNA (guanine-N(7)-)-methyltransferase, gene trmB (spr0476), UniProt P67507, EC 2.1.1.33
  guanosine(46) in tRNA + S-adenosyl-L-methionine = N(7)-methylguanosine(46) in tRNA + S-adenosyl-L-homocysteine [RHEA:42708]
  Function: Catalyzes the formation of N(7)-methylguanine at position 46 (m7G46) in tRNA.
  Evidence for the pathway: by sequence model
